Candidate Homo sapiens genes, from OCR of the figure and alias matching: LBP, CD14, TOLLIP, 100187907, TAB2, WAS, POLI, MME, RBMX, MIP, STAC

Paper: PMC9224557
Pathway figure: Key Immune-Related Genes in the Heart Following Burn Injury
